PNPO (Homo sapiens): relations recorded in HumanCyc
The pairs below are inferred automatically from reactions and complexes. Any citations are for those, not for the pair itself.

PNPO catalyses a step that precedes the step catalysed by ALPI [PMID 2198022, 3042787, 4052378, 4084320, 6952783, 10214945 and 2 more]; CAT [PMID 1657986, 6380540, 10666617, 12054464, 12824491, 12872997 and 1 more]; CPS1 [PMID 6249820, 7248316, 12824491]; EPX [PMID 6380540, 10464338, 12824491, 15182361]; GLUL [PMID 6380540, 8551033, 9359847, 12824491, 15182361, 16267323 and 1 more]; GMPR [PMID 12824491]; GMPR2 [PMID 12824491]; GNPDA1 [PMID 12824491]; GNPDA2 [PMID 12824491]; GPX1 [PMID 807573, 3457020, 5549561, 8204670, 8428933, 12824491 and 5 more]; GPX2 [PMID 807573, 3457020, 6380540, 8428933, 12824491, 15182361 and 7 more]; GPX3 [PMID 3619451, 3668526, 12824491]; GPX5 [PMID 12824491]; GPX6 [PMID 12824491]; GPX7 [PMID 12824491, 22157330]; GPX8 [PMID 12824491]; LPO [PMID 12824491]; PDXP [PMID 6380540, 8132548, 12824491, 14522954, 15182361]; PHOSPHO2 [PMID 12824491, 16054448]; PRDX1 [PMID 10514471, 12161445, 12714747, 12824491, 15105503, 15182361 and 2 more]; PRDX2 [PMID 10514471, 12824491, 15182361, 17519234, 21385867]; PXDN [PMID 12824491]; PXDNL [PMID 12824491]; TPO [PMID 12824491].